# PTEN-PIP3-AKT signaling pathway
KEGG network element N00220, Homo sapiens
Type: Reference

[Definition]
PTEN -| PIP3 -> AKT

[Steps]
1) PTEN inhibits PIP3 (Phosphatidylinositol-3, 4, 5-trisphosphate).
2) PIP3 activates AKT (AKT1, AKT2, AKT3).

[Metabolites]
  Phosphatidylinositol-3,4,5-trisphosphate (C05981)

[Genes]
  PTEN; phosphatase and tensin homolog (GeneID 5728)
  AKT1; AKT serine/threonine kinase 1 (GeneID 207)
  AKT2; AKT serine/threonine kinase 2 (GeneID 208)
  AKT3; AKT serine/threonine kinase 3 (GeneID 10000)

[Network maps]
  PI3K signaling (nt06530)
  Hepatocellular carcinoma (nt06263)
  Small cell lung cancer (nt06267)
  Melanoma (nt06268)
  Breast cancer (nt06270)
  Endometrial cancer (nt06271)
  Prostate cancer (nt06272)
  Glioma (nt06273)
  PI3K signaling (cancer) (nt06214)
  Human T-cell leukemia virus 1 (HTLV-1) (nt06160)
  Human papillomavirus (HPV) (nt06166)

[Pathways]
  PI3K-Akt signaling pathway (hsa04151)

[References]
  Georgescu MM. PTEN Tumor Suppressor Network in PI3K-Akt Pathway Control. Genes Cancer 1:1170-7 (2010) doi:10.1177/1947601911407325
  Song MS et al. The functions and regulation of the PTEN tumour suppressor. Nat Rev Mol Cell Biol 13:283-96 (2012) doi:10.1038/nrm3330
  Hollander MC et al. PTEN loss in the continuum of common cancers, rare syndromes and mouse models. Nat Rev Cancer 11:289-301 (2011) doi:10.1038/nrc3037
  Lasarge CL and Danzer SC. Mechanisms regulating neuronal excitability and seizure development following mTOR pathway hyperactivation. Front Mol Neurosci 7:18 (2014) doi:10.3389/fnmol.2014.00018
